Automatic matches of the figure's words to Homo sapiens gene names (unchecked): PTEN, FAS, MDM2, TSC2, TSC1, RHEB

Caption: p53 integrates metabolic stress signals to direct cell metabolism. The p53 protein is activated in response to changing metabolic conditions (blue arrows) and growth factor signaling (black arrows) through positive and negative interactions with metabolic signaling networks including 5′-AMP-activated protein kinase (AMPK), eIF2α, the mitochondria, and mammalian target of rapamycin (mTORC1). In response to transient nutrient withdrawal, active p53 promotes cell survival through positive regulation of mitochondrial activity and autophagy and inhibition of mTORC1, proliferation, and cellular anabolism (orange arrows). FAs, Fatty acids; RHEB, RAS homolog enriched in brain; OXPHOS, oxidative phosphorylation; mitoROS, mitochondrial reactive oxygen species; lightning bolt, phosphorylation event; yellow cross, pathway inhibition.
Paper: Regulation of Cellular Metabolism and Hypoxia by p53. Timothy J. Humpton, et al. Cold Spring Harb Perspect Med. 2016 Jul;6(7):a026146. PMC4930918, F1
Pathway figure: p53 integrates metabolic stress signals to direct cell metabolism
